Organism: Homo sapiens
Source: Ramilowski location, location

Members (6):
- BASP1, KPTN, SIGMAR1, STMN2, STMN3, TIAM2

Category: growth cone